Viridiplantae: enzymatic reactions outside pathways, EC 1.11

Source: PlantCyc

Reactions:
- H+ + hydrogen peroxide + L-ascorbate <=> 2 H2O + dehydroascorbate (EC 1.11.1.11; L-ASCORBATE-PEROXIDASE-RXN)
   enzyme: L-ascorbate peroxidase [Arabidopsis thaliana], encoded by APX1 (AT1G07890); located in cytosol. Note: The APX1 ascorbate peroxidase is predicted to be a cytosolic enzyme that plays a crucial role in reducing hydrogen peroxide levels in Arabidopsis leaves [PMID 12694594, 15608336]. In general, ascorbate peroxidases produce the monodehydroascorbate radical radical, but this can undergo spontaneous disproportionation to produce dehydroascorbate.
- 2,2'-azino-bis-(3-ethylbenzothiazoline-6-sulfonate) + hydrogen peroxide + H+ => 2,2'-azino-bis-(3-ethylbenzothiazoline-6-sulfonate) radical cation + H2O (EC 1.11.1; RXN-12364)
   enzyme: laccase [Arabidopsis thaliana], encoded by LAC17 (AT5G60020.1); evidence: PMID 21447792. Note: LAC17 appears to have laccase activity based on enzyme assays performed using lac17 mutants and the model substrate ABTS. Laccase activity is typically associated with EC 1.10.3.2. The role of this enzyme in planta is still under investigation. LAC17 transcripts are expressed in Arabidopsis interfascicular fibers where this enzyme may play a role in the oxidoreductase reactions required for the polymerization of lignin monomers (see monolignol glucosides biosynthesis). Notably, lac17 mutants appear to have a reduced deposition of G lignin units.
   enzyme: laccase [Arabidopsis thaliana], encoded by LAC4 (AT2G38080.1); evidence: PMID 21447792. Note: LAC4 appears to have laccase activity based on enzyme assays performed using lac4 mutants and the model substrate ABTS. Laccase activity is typically associated with EC 1.10.3.2. The role of this enzyme in planta is still under investigation. LAC4 transcripts are expressed in Arabidopsis interfascicular fibers and vascular bundles where this enzyme may play a role in the oxidoreductase reactions required for the polymerization of lignin monomers (see monolignol glucosides biosynthesis). The potential role of this enzyme in lignin biosynthesis is further supported by the observation that lac4 mutants have reduced lignin levels.
- cumene hydroperoxide + linoleate <=> vernolate + 1-hydroxycumene (EC 1.11; RXN-11670)
   enzyme: linoleate epoxygenase (peroxygenase) [Euphorbia lagascae], gene not recorded
- 2 phenolic donor + hydrogen peroxide => 2 phenoxyl radical of a phenolic donor + 2 H2O (EC 1.11.1.7; PEROXID-RXN)
   enzyme: alkaline peroxidase [Arabidopsis thaliana], encoded by PAP26 (AT5G34850); evidence: PMID 16963519, 20348213, 20545876. Note: PAP26 functions as an intracellular and secreted phosphate scavenger in Arabidopsis thaliana during times of nutritional phosphate deprivation. Like other acid phosphatases, the PAP26 isozyme catalyzes the hydrolysis of phosphate from phosphate monoesters and anhydrides in an acidic environment [PMID 16963519, 20348213, 20545876]. It is referred to as a "purple" acid phosphatase based on the pink or purple color it forms in solution, which is caused by the bimetallic active center it possesses. PAP26 has a 30-amino acid signal peptide that is cleaved during enzyme maturation and it can be intracellular, specifically found in the lytic vacuole, or can be secreted into the extracellular space during nutritional Pi deprivation [PMID 16963519, 20348213, 20545876]. PAP26 appears to have very different properties depending on its localization. The intracellular vacuolar enzyme (PAP26-V) appears tp exists as a glycosylated homodimer when it is purified from within cells, but the secreted enzyme appears to act as a monomer. Moreover, there are two different forms of the secreted monomer (S1 and S2) that are differentially glycosylated and have different kinetic properties. It is in acidic environments, roughly at a pH 5.6, when PAP26 exhibits optimal activity and is able to act on various substrates. PAP26-V has the highest level of activity using PEP and phenyl-phosphate (treated as 100% activity). Lower levels of activity are seen using diphosphate (89%), NADP+ (55%), phosphotyrosine (51%), D-glucose-6-phosphate (46%), D-ribose 5-phosphate (40%), phosphothreonine (39%), D-fructose 6-phosphate (19%), ATP (17%), GTP (16%), dAMP (16%), AMP (9%). It did not show activity against phytic acid or phosphocholine. Different substrate specificities has been observed for the two differentially glycosylated secreted forms of the protein (PAP26-S1 and PAP26-S2) with one representative example being shown for the monomer acting on phosphoenolpyruvate. PAP26-V also has alkaline peroxidase activity that might enable it to participate in the detoxification of reactive oxygen species. This activity has not been tested for the secreted isoforms. PAP26 transcript levels do not change bases on plant phosphate status, however, the intracellular and extracellular protein and activity levels are increased in roots and shoots of Arabidopsis plants in response to phosphate deprivation.
   enzyme: peroxidase [Arabidopsis thaliana], encoded by AT1G35720, AT3G06050, AT1G05260, AT5G64120, AT3G49120, AT3G49110
   enzyme: alkaline peroxidase [Solanum lycopersicum], gene not recorded; evidence: PMID 12473124, 11890682. Note: Some PAP's, such as alkaline peroxidase / purple acid phosphatase from Solanum lycopersicum, are multifunctional enzymes that have both a purple acid phosphatase and an alkaline peroxidase function. These enzymes are hypothesized to function in the production of reactive oxygen species (ROS). The phosphatase and oxygen radical-generating activities of PAP's are functionally independent, similar to those of mammalian PAP. The active enzyme is capable of producing reactive oxygen species through Fenton's reaction, with the ferrous ion reacting with hydrogen peroxide and producing highly destructive hydroxyl radicals. The remarkable feature of this multifunctional enzyme is that though the same iron centre is used for these activities of phosphatase and reactive oxygen species (ROS) production, the two function appear to be independent of each other. A purple acid phosphatase was purified from Pi starved tomato suspension cells by FPLC and characterized by SDS-PAGE. The glycosylated monomer had a absorption maximum of 518nm called SAP2. It was not inhibited by L-tartarate. The enzyme exhibits high peroxidase activity. It is a multifunctional enzyme having acid phosphatase and alkaline peroxidase.
   enzyme: alkaline peroxidase [Solanum lycopersicum], encoded by SAP1; evidence: PMID 12473124, 11890682. Note: Some PAP's, such as alkaline peroxidase / purple acid phosphatase from Solanum lycopersicum, are multifunctional enzymes that have both a purple acid phosphatase and an alkaline peroxidase function. These enzymes are hypothesized to function in the production of reactive oxygen species (ROS). The phosphatase and oxygen radical-generating activities of PAP's are functionally independent, similar to those of mammalian PAP. The active enzyme is capable of producing reactive oxygen species through Fenton's reaction, with the ferrous ion reacting with hydrogen peroxide and producing highly destructive hydroxyl radicals. The remarkable feature of this multifunctional enzyme is that though the same iron centre is used for these activities of phosphatase and reactive oxygen species (ROS) production, the two function appear to be independent of each other. A purple acid phosphatase was purified from Pi starved tomato suspension cells by FPLC and characterized by SDS-PAGE. The glycosylated monomer had a absorption maximum of 518nm called SAP1. It was not inhibited by L-tartarate. The enzyme exhibits high peroxidase activity. It is a multifunctional enzyme having acip phosphatase and alkaline peroxidase.
- 9(S)-HpOTre + linoleate => 9(S)-HOTrE + (12Z)-9,10-epoxyocta-dec-12-enoate (EC 1.11.2.3; RXN-12659)
   enzyme: oat peroxygenase [Avena sativa], encoded by PXG1. Note: A cDNA clone was isolated from developing seeds of Avena sativa. The cDNA was recombinantly expressed in E.coli. and characterized. The cDNA encoded a protein with 249 amino acids with a conserved heme-binding motif and calcium-binding residues. This enzyme is a peroxygenase which catalyzes strictly hydroperoxide-dependent expoxidation of unsaturated fatty acids. This reaction is catalyzed by the combined action LOX1 and PXG1 acting on linoleic acid to produce two major epoxy fatty acids, 9,10-epoxy-12-cis-octadecenoic acid and 12,13-epoxy-9-cis-octadecenoic acid.
   enzyme: 9S-lipoxygenase [Avena sativa], encoded by LOX2. Note: A cDNA was cloned from developing seeds of Avena sativa. The cDNA has an ORF of 2586 basepairs, which encodes a protein with 862 amino acids. This shares more tham 70% identity with rice lipoxygenases and belongs to type I lipoxygenase, as it does not contain chloroplast transit peptide. Type I lipoxygenases introduce a peroxide group at C9 position of linolenic and linoleic acid [PMID 21784965].
- a reduced thioredoxin + an organic hydroperoxide => an oxidized thioredoxin + H2O + an alcohol (EC 1.11.1.24; 1.11.1.15-RXN)
   enzyme: peroxiredoxin [Arabidopsis thaliana], encoded by AT3G26060, AT5G06290, AT3G11630
